dinoflagellate bioluminescence

Organisms with evidence: Lingulaulax polyedra
Source: MetaCyc
The source copy stores no step order; order and directions below are inferred from shared metabolites.

Identifier: PWY-7912
Pathway class: Bioluminescence
Expected taxonomic range: Dinophyceae
Key reactions: dinoflagellate luciferase

Reactions in order:
1. chlorophyllide a + oxygen => dinoflagellate luciferin + Mg2+ (RXN-18837)
   no enzyme is linked to this step in the database
2. dinoflagellate luciferin + oxygen => dinoflagellate oxyluciferin + H2O + hν (EC 1.13.12.18; RXN-12115)
   enzyme: dinoflagellate luciferase [Lingulodinium polyedrum], encoded by LCF (O77206)

Genes (1): LCF
